Urea cycle in Agrobacterium fabrum (strain C58 / ATCC 33970) (Agrobacterium tumefaciens (strain C58))

Class: Nitrogen metabolism

Sub-pathway: L-ornithine and urea from L-arginine
Step 1 of 1: Arginase, gene arcA (Atu6018), UniProt P14012, EC 3.5.3.1
  L-arginine + H2O = urea + L-ornithine [RHEA:20569]
  Cofactors: Mn(2+)
  Function: Catalyzes the hydrolysis of L-arginine into urea and L-ornithine.
  Evidence for the pathway: by similarity
